Organism: Rattus norvegicus
Source: PhosphoSitePlus regulatory sites

Modified sites with a known effect (2):
- S497 phosphorylation: KSPDGNKsPAPKPSD | domain Caldesmon | function: intracellular localization | process: cytoskeletal reorganization | PMID 16289153
- S527 phosphorylation: QSVDKVTsPTKV___ | function: intracellular localization | process: cytoskeletal reorganization | PMID 16289153

Protein: Cald1 (caldesmon 1)
Protein type: Actin-binding
UniProt: Q62736
